Organism: Homo sapiens
Source: DisGeNet, disease

Members (11):
CDC42, CDKN2A, CTNNB1, GNAS, GNRH1, GNRHR, PRKACA, PTGS2, RB1, TP53, TSHR

Category: Adrenal Cancer